EC 1.14.15.14: methyl-branched lipid omega-hydroxylase

Reaction catalysed:
- a methyl-branched lipid + O2 + 2 reduced ferredoxin [iron-sulfur] cluster + 2 H(+) = an omega-hydroxy-methyl-branched lipid + H2O + 2 oxidized ferredoxin [iron-sulfur] cluster
Other names: CYP124
Comments:
- The enzyme, found in pathogenic and nonpathogenic mycobacteria species, actinomycetes, and some proteobacteria, hydroxylates the omega-carbon of a number of methyl-branched lipids, including (2E,6E)-farnesol, phytanate, geranylgeraniol, 15-methylpalmitate and (2E,6E)-farnesyl diphosphate.
Class: Oxidoreductases (EC 1.-.-.-) > Acting on paired donors, with incorporation or reduction of molecular oxygen. The oxygen incorporated need not be derived from O2 (EC 1.14.-.-) > With reduced iron-sulfur protein as one donor, and incorporation of one atom of oxygen (EC 1.14.15.-)
Cofactors recorded on its proteins: heme (3)
Pathways recorded on its proteins:
- Lipid metabolism; branched-chain fatty acid metabolism (3)

Swiss-Prot proteins (3 in 3 organisms):
- Mycobacterium bovis (strain ATCC BAA-935 / AF2122/97): cyp124 (P0A517)
- Mycobacterium tuberculosis (strain ATCC 25618 / H37Rv): cyp124 (P9WPP3)
- Mycobacterium tuberculosis (strain CDC 1551 / Oshkosh): cyp124 (P9WPP2)
